Bisdiphospho-myo-inositol-polyphosphates (cpd28711) in ModelSEED biochemistry

formula C6H8O30P8, charge -12, mass 820.0; SMILES O=P([O-])([O-])OC1C(OP(=O)([O-])[O-])C(OP(=O)([O-])O)C(OP(=O)([O-])OP(=O)([O-])O)C(OP(=O)([O-])OP(=O)([O-])[O-])C1OP(=O)([O-])[O-]; InChIKey GXPFHIDIIMSLOF-UHFFFAOYSA-B

Synonyms: 1D-myo-inositol bisdiphosphate; a bis(diphospho)-1D-myo-inositol tetrakisphosphate

MetaCyc Bisdiphospho-myo-inositol-polyphosphates

Formed in:
- ATP + 2 H+ + 5-PP-InsP5 <=> ADP + Bisdiphospho-myo-inositol-polyphosphates (rxn38852, EC 2.7.4.24)
- ATP + 2 H+ + CPD-11933 <=> ADP + Bisdiphospho-myo-inositol-polyphosphates (rxn44813)